Pathway: lipoprotein biosynthesis (diacylglyceryl transfer)
Organism: Acinetobacter baylyi (strain ATCC 33305 / BD413 / ADP1)

Class: Protein modification

Member: Phosphatidylglycerol--prolipoprotein diacylglyceryl transferase, gene lgt (ACIAD0518), UniProt Q6FER4, EC 2.5.1.145
  L-cysteinyl-[prolipoprotein] + a 1,2-diacyl-sn-glycero-3-phospho-(1'-sn-glycerol) = an S-1,2-diacyl-sn-glyceryl-L-cysteinyl-[prolipoprotein] + sn-glycerol 1-phosphate + H(+) [RHEA:56712]
  Location: Cell inner membrane; Multi-pass membrane protein
  Function: Catalyzes the transfer of the diacylglyceryl group from phosphatidylglycerol to the sulfhydryl group of the N-terminal cysteine of a prolipoprotein, the first step in the formation of mature lipoproteins.
  Evidence for the pathway: by sequence model
